MUC1 (Homo sapiens): relations recorded in PhosphoSitePlus

MUC1 has its phosphorylation controlled by ABL1 [PMID 14521915, 15471854, 16888623, 18083107, 18180459, 21253578 and 1 more]; GSK3B [PMID 9819408, 21712546, 23186163, 23312004, 24670416, 24719451 and 2 more]; PDGFRB [PMID 14521915, 15471854, 16507569, 17545600, 17586693, 18083107 and 5 more]; PRKCD [PMID 11877440, 32341751]; SRC [PMID 11152665, 14521915, 16888623, 17545600, 18083107, 18180459 and 8 more].